PADI4: innate immunity interactions
Curated in InnateDB. Organism: Homo sapiens.

ANXA4 interacts with PADI4 (physical association). two hybrid, PMID 25416956
APP interacts with PADI4 (physical association). protein array, PMID 21832049